Text mining of the figure suggests these Homo sapiens genes: CSH2, MTOR, BRAF, PTEN

Caption: Ras activates its effectors and signaling pathways at the membrane. (A) Active PI3Kα and its associated kinases/phosphatases, Akt, PDK1, PTEN, assemble at and are confined to membrane regions enriched in signaling lipids. The figure portrays activation of oncogenic PI3Kα by RTK signaling and Ras where the driver mutations mimic physiological events, as proposed in the seminal paper of Roger Williams and his co-workers (), and the chain of events initiating at the plasma membrane down to the nucleus via the PI3K/Akt pathway. (B) The activation of Ras/Raf/MEK/ERK pathway mainly occurs in the cytoplasm away from the membrane. The dimerized Raf or monomeric Raf mutant (V600E) phosphorylates the downstream MEK and ERK for cell proliferation.
Paper: PI3K Driver Mutations: A Biophysical Membrane-Centric Perspective. Mingzhen Zhang, et al. Cancer Res. ;81(2):237-247. PMC7855922, F1
Pathway figure: PI3K Driver Mutations: A Biophysical Membrane-Centric Perspective
